Transport Outer Membrane in Escherichia coli BW2952
Subsystem of iBWG_1329, a genome-scale metabolic model of Escherichia coli BW2952. It holds 1 reaction and 5 genes.

1. Salmochelin S4 Fe III transport via ton system extracellular
   H+ [periplasm] + Salmochelin-S4-Fe-III [extracellular space] → H+ [cytosol] + Salmochelin-S4-Fe-III [periplasm]
   Genes: (BWG_RS02565 or BWG_RS10715) and (BWG_RS05980 and BWG_RS15055 and BWG_RS15060)